VITAMIN D in Cricetulus griseus
Subsystem of iCHOv1, a genome-scale metabolic model of Cricetulus griseus. It holds 1 reaction and 1 gene.

- H+ + NADPH + O2 + Calciol; (+)-Vitamin D3 => 25-Hydroxyvitamin D3 + H2O + NADP+ in the cytosol. Vitamin D3 25-hydroxylase (EC 1.14.13.159), encoded by LOC100772751.